Organism: Homo sapiens
Source: UniProt location, location

Members (126):
AGBL2, AGBL4, AHI1, AKNA, ARMC9, ATXN10, AURKA, BCCIP, C2CD3, CBY1, CCDC102B, CCDC120, CCDC146, CCDC15, CCDC57, CCDC68, CCDC78, CCDC88A, CCDC92, CCNF, CCP110, CCSAP, CEP104, CEP128, CEP131, CEP135, CEP152, CEP162, CEP164, CEP170, CEP19, CEP192, CEP20, CEP250, CEP290, CEP295, CEP350, CEP43, CEP44, CEP55, CEP63, CEP76, CEP78, CEP83, CEP85, CEP89, CEP97, CETN2, CETN3, CFAP20
CFAP53, CIBAR1, CIBAR2, CNTLN, CNTROB, CPAP, CPLANE2, CROCC, DCTN1, DNM2, DZIP1, DZIP1L, ENKD1, FAM161A, FBF1, FTCD, HERC2, HYLS1, IFT20, IFT88, INTU, IQCB1, KIAA0586, KIAA0753, KIF24, KIF3A, LRRCC1, MAGI2, MAPK15, MDM1, MICALL1, MPHOSPH9, NEURL4, NIN, NUBP1, NUBP2, ODAD3, ODF2, ODF2L, OFD1, PARP3, PLA2G3, PLK2, PLK4, POC1A, POC1B, POC5, PPP1R35, RAB34, RAB8A
RABL2B, RILPL1, ROCK1, SASS6, SAXO1, SCLT1, SDCCAG8, SFI1, SIRT2, SPICE1, SSNA1, STARD9, STIL, TEDC1, TEDC2, TSGA10, TSKS, TSSK2, TTBK2, TUBD1, WASH2P, WASH3P, WASHC1, WDR62, WDR90, WRAP73

Category: Centriole